Polypeptide chain elongation in Burkholderia orbicola (strain MC0-3)

Class: Protein biosynthesis

Member: Elongation factor P, gene efp (Bcenmc03_1099), UniProt B1JYC0
  Location: Cytoplasm
  Function: Involved in peptide bond synthesis. Stimulates efficient translation and peptide-bond synthesis on native or reconstituted 70S ribosomes in vitro. Probably functions indirectly by altering the affinity of the ribosome for aminoacyl-tRNA, thus increasing their reactivity as acceptors for peptidyl transferase.
  Evidence for the pathway: by sequence model
